# CLU, clusterin (Homo sapiens)

Lipid-related gene in the LIPID MAPS Proteome Database (LMP002570). Gene ID 1191. UniProt P10909.

Synonyms: APO-J; APOJ; CLI; CLU1; CLU2; KUB1; NA1/NA2; SGP-2; SGP2; SP-40; TRPM-2; TRPM2
Alternate names: clusterin; apolipoprotein J; ku70-binding protein 1; sulfated glycoprotein 2; aging-associated protein 4; complement lysis inhibitor; complement cytolysis inhibitor; complement-associated protein SP-40,40; testosterone-repressed prostate message 2
Map Location: 8p21-p12
Summary: The protein encoded by this gene is a secreted chaperone that can under some stress conditions also be found in the cell cytosol. It has been suggested to be involved in several basic biological events such as cell death, tumor progression, and neurodegenerative disorders. Alternate splicing results in both coding and non-coding variants.[provided by RefSeq, May 2011]
Function: Isoform 1 functions as extracellular chaperone that prevents aggregation of nonnative proteins. Prevents stress- induced aggregation of blood plasma proteins. Inhibits formation of amyloid fibrils by APP, APOC2, B2M, CALCA, CSN3, SNCA and aggregation-prone LYZ variants (in vitro). Does not require ATP. Maintains partially unfolded proteins in a state appropriate for subsequent refolding by other chaperones, such as HSPA8/HSC70. Does not refold proteins by itself. Binding to cell surface receptors triggers internalization of the chaperone-client complex and subsequent lysosomal or proteasomal degradation. Secreted isoform 1 protects cells against apoptosis and against cytolysis by complement. Intracellular isoforms interact with ubiquitin and SCF (SKP1-CUL1-F-box protein) E3 ubiquitin-protein ligase complexes and promote the ubiquitination and subsequent proteasomal degradation of target proteins. Promotes proteasomal degradation of COMMD1 and IKBKB. Modulates NF-kappa-B transcriptional activity. Nuclear isoforms promote apoptosis. Mitochondrial isoforms suppress BAX-dependent release of cytochrome c into the cytoplasm and inhibit apoptosis. Plays a role in the regulation of cell proliferation. {ECO
Induction: Up-regulated in response to enterovirus 71 (EV71) infection (at protein level). Up-regulated by agents that induce apoptosis, both at mRNA and protein level. Isoform 1 is up- regulated by androgen. Isoform 2 is down-regulated by androgen. {ECO
Ptm: Heavily N-glycosylated. About 30% of the protein mass is comprised of complex N-linked carbohydrate. {ECO
Ptm: Isoform 1 is proteolytically cleaved on its way through the secretory system, probably within the Golgi lumen.
Ptm: Polyubiquitinated, leading to proteasomal degradation.
Similarity: Belongs to the clusterin family.
Subcellular Location: Isoform 1: Secreted. Note=Can retrotranslocate from the secretory compartments to the cytosol upon cellular stress.
Subcellular Location: Nucleus. Cytoplasm. Mitochondrion membrane; Peripheral membrane protein; Cytoplasmic side. Cytoplasm, cytosol. Microsome. Endoplasmic reticulum. Cytoplasmic vesicle, secretory vesicle, chromaffin granule . Note=Isoforms lacking the N-terminal signal sequence have been shown to be cytoplasmic and/or nuclear. Secreted isoforms can retrotranslocate from the secretory compartments to the cytosol upon cellular stress. Detected in perinuclear foci that may be aggresomes containing misfolded, ubiquitinated proteins. Detected at the mitochondrion membrane upon induction of apoptosis.
Subunit: Antiparallel disulfide-linked heterodimer of an alpha chain and a beta chain. Self-associates and forms higher oligomers. Interacts with a broad range of misfolded proteins, including APP, APOC2 and LYZ. Slightly acidic pH promotes interaction with misfolded proteins. Forms high-molecular weight oligomers upon interaction with misfolded proteins. Interacts with APOA1, LRP2, CLUAP1 AND PON1. Interacts with the complement complex. Interacts (via alpha chain) with XRCC6. Interacts with SYVN1, COMMD1, BTRC, CUL1 and with ubiquitin and SCF (SKP1-CUL1-F- box protein) E3 ubiquitin-protein ligase complexes. Interacts (via alpha chain) with BAX in stressed cells, where BAX undergoes a conformation change leading to association with the mitochondrial membrane. Does not interact with BAX in unstressed cells. Found in a complex with LTF, CLU, EPPIN and SEMG1. {ECO
Tissue Specificity: Detected in blood plasma, cerebrospinal fluid, milk, seminal plasma and colon mucosa. Detected in the germinal center of colon lymphoid nodules and in colon parasympathetic ganglia of the Auerbach plexus (at protein level). Ubiquitous. Detected in brain, testis, ovary, liver and pancreas, and at lower levels in kidney, heart, spleen and lung. {ECO
Reactome pathways: Platelet activation, signaling and aggregation; Platelet degranulation; Response to elevated platelet cytosolic Ca2+
GO function: misfolded protein binding (IDA); ubiquitin protein ligase binding (IDA)
GO process: blood coagulation (TAS); cell morphogenesis (IDA); central nervous system myelin maintenance (IMP); chaperone-mediated protein complex assembly (IDA); chaperone-mediated protein folding (IDA); complement activation (TAS); complement activation, classical pathway (IEA); innate immune response (IEA); intrinsic apoptotic signaling pathway (IDA); lipid metabolic process (NAS); microglial cell activation (IDA); microglial cell proliferation (IDA); negative regulation of beta-amyloid formation (IDA); negative regulation of intrinsic apoptotic signaling pathway in response to DNA damage (IMP); negative regulation of protein homooligomerization (IMP); platelet activation (TAS); platelet degranulation (TAS); positive regulation of apoptotic process (IMP); positive regulation of beta-amyloid formation (ISS); positive regulation of intrinsic apoptotic signaling pathway (IMP); positive regulation of neurofibrillary tangle assembly (IMP); positive regulation of neuron death (IDA); positive regulation of NF-kappaB transcription factor activity (IMP); positive regulation of nitric oxide biosynthetic process (IDA); positive regulation of proteasomal ubiquitin-dependent protein catabolic process (IMP); positive regulation of protein ubiquitination involved in ubiquitin-dependent protein catabolic process (IMP); positive regulation of tau-protein kinase activity (IMP); positive regulation of tumor necrosis factor production (IDA); protein import (IDA); protein stabilization (IDA); regulation of beta-amyloid clearance (IDA); regulation of neuronal signal transduction (IMP); regulation of neuron death (IDA); release of cytochrome c from mitochondria (IC); response to misfolded protein (IDA); response to virus (IEP); reverse cholesterol transport (TAS)
GO component: apical dendrite (IDA); blood microparticle (IDA); cytoplasm (IDA); endoplasmic reticulum (IEA); extracellular matrix (IDA); extracellular region (TAS); extracellular space (IDA); extracellular vesicular exosome (IDA); membrane (IEA); mitochondrion (IDA); neurofibrillary tangle (IDA); nucleus (IEA); perinuclear region of cytoplasm (IDA); platelet alpha granule lumen (TAS); spherical high-density lipoprotein particle (IDA)
Domains: Clusterin; Clusterin, C-terminal; Clusterin, N-terminal; Clusterin-like